Pentose phosphate pathway in Thermoplasma volcanium (strain ATCC 51530 / DSM 4299 / JCM 9571 / NBRC 15438 / GSS1)

Class: Carbohydrate degradation

Sub-pathway: D-ribose 5-phosphate from D-ribulose 5-phosphate (non-oxidative stage)
Step 1 of 1: Ribose-5-phosphate isomerase A, gene rpiA (TV0717), UniProt Q97AU2, EC 5.3.1.6
  aldehydo-D-ribose 5-phosphate = D-ribulose 5-phosphate [RHEA:14657]
  Function: Catalyzes the reversible conversion of ribose-5-phosphate to ribulose 5-phosphate.
  Evidence for the pathway: by sequence model

Sub-pathway: D-glyceraldehyde 3-phosphate and beta-D-fructose 6-phosphate from D-ribose 5-phosphate and D-xylulose 5-phosphate (non-oxidative stage)
Step 2 of 3: Transaldolase, gene tal (TV0665), UniProt Q97AZ4, EC 2.2.1.2
  D-sedoheptulose 7-phosphate + D-glyceraldehyde 3-phosphate = D-erythrose 4-phosphate + beta-D-fructose 6-phosphate [RHEA:17053]
  Location: Cytoplasm
  Function: Transaldolase involved in the non-oxidative phase in the pentose phosphate pathway. Catalyzes the reversible conversion of sedoheptulose-7-phosphate and D-glyceraldehyde 3-phosphate into erythrose-4-phosphate and beta-D-fructose 6-phosphate. Transaldolase is important for the balance of metabolites in the pentose-phosphate pathway.
  Evidence for the pathway: by sequence model
